Pathway: pyridoxine 5'-phosphate biosynthesis
Organism: Campylobacter jejuni (strain RM1221)

Class: Cofactor biosynthesis

Sub-pathway: pyridoxine 5'-phosphate from D-erythrose 4-phosphate
Step 3 of 5: Phosphoserine aminotransferase, gene serC (CJE0371), UniProt Q5HWE5, EC 2.6.1.52
  O-phospho-L-serine + 2-oxoglutarate = 3-phosphooxypyruvate + L-glutamate [RHEA:14329]
  4-(phosphooxy)-L-threonine + 2-oxoglutarate = (R)-3-hydroxy-2-oxo-4-phosphooxybutanoate + L-glutamate [RHEA:16573]
  Cofactors: pyridoxal 5'-phosphate
  Location: Cytoplasm
  Evidence for the pathway: by sequence model
Step 4 of 5: 4-hydroxythreonine-4-phosphate dehydrogenase, gene pdxA (CJE1374), UniProt Q5HTM4, EC 1.1.1.262
  4-(phosphooxy)-L-threonine + NAD(+) = 3-amino-2-oxopropyl phosphate + CO2 + NADH [RHEA:32275]
  Cofactors: Zn(2+), Mg(2+), Co(2+)
  Location: Cytoplasm
  Evidence for the pathway: by sequence model
Step 5 of 5: Pyridoxine 5'-phosphate synthase, gene pdxJ (CJE1373), UniProt Q5HTM5, EC 2.6.99.2
  3-amino-2-oxopropyl phosphate + 1-deoxy-D-xylulose 5-phosphate = pyridoxine 5'-phosphate + phosphate + 2 H2O + H(+) [RHEA:15265]
  Location: Cytoplasm
  Evidence for the pathway: by sequence model
